Glutathione
Gallus gallus, Comparative Toxicogenomics Database, MeSH D005978

Glutathione results in increased expression of mRNA:
- BAX, BCL2, CASP3, CASP8, CASP9, CYCS (PMID 29580986)

Glutathione results in increased expression of protein:
- CASP3, CASP8, CASP9 (PMID 29580986)

Glutathione binds to protein:
- GSTM2 (PMID 2337594)

Interactions in context:
- HPGDS protein results in increased metabolism of Glutathione (PMID 9657971)

Effects on cell and tissue processes:
- [Arsenic results in increased detection of oxidative stress] which results in decreased abundance of Glutathione, in Liver (PMID 37201840)
- [[bisphenol A co-treated with Selenium deficiency] results in increased detection of oxidative stress] which results in decreased abundance of Glutathione, in Arteries (PMID 37012668)
- [bisphenol A results in increased detection of oxidative stress] which results in decreased abundance of Glutathione, in Arteries (PMID 37012668)
- [Cadmium results in increased detection of oxidative stress] which results in decreased abundance of Glutathione, in Heart (PMID 32062552)
- [Selenium deficiency results in increased detection of oxidative stress] which results in decreased abundance of Glutathione, in Arteries (PMID 37012668)
- [3-methyladenine affects glutathione metabolic process] which results in increased abundance of Glutathione, in Embryo, Nonmammalian, Hepatocytes, Cells, Cultured, Intracellular Space (PMID 35051378)
- 3-methyladenine promotes the reaction [[Arsenic Trioxide affects glutathione metabolic process] which results in increased abundance of Glutathione], in Embryo, Nonmammalian, Hepatocytes, Cells, Cultured, Intracellular Space (PMID 35051378)
- 3-methyladenine promotes the reaction [[arsenite affects glutathione metabolic process] which results in decreased abundance of Glutathione], in Embryo, Nonmammalian, Hepatocytes, Cells, Cultured (PMID 31546213)
- [[4-(6-bromo-1,3-benzodioxol-5-yl)-3a,4,5,9b-3H-cyclopenta(c)quinoline co-treated with bisphenol A] affects glutathione metabolic process] which results in decreased abundance of Glutathione, in Hepatocytes, Cell Line, Tumor (PMID 37454720)
- Acetylcysteine inhibits the reaction [[decamethrin affects glutathione metabolic process] which results in decreased abundance of Glutathione], in Liver (PMID 35055458)
- Acetylcysteine inhibits the reaction [[decamethrin affects glutathione metabolic process] which results in decreased abundance of Glutathione], in Kidney (PMID 35055458)
- Acetylcysteine inhibits the reaction [[T-2 Toxin affects glutathione metabolic process] which results in decreased abundance of Glutathione], in Growth Plate, Chondrocytes, Cells, Cultured (PMID 21796648)
- [Aflatoxin B1 affects glutathione metabolic process] which results in decreased abundance of Glutathione, in Liver (PMID 33348051)
- [[Arsanilic Acid results in increased abundance of Arsenic] which affects glutathione metabolic process] which results in decreased abundance of Glutathione, in Liver (PMID 33518152)
- [[Arsanilic Acid results in increased abundance of Arsenic] which affects glutathione metabolic process] which results in decreased abundance of Glutathione, in Kidney (PMID 33518152)
- [Arsenic Trioxide affects glutathione metabolic process] which results in decreased abundance of Glutathione, in Spleen (PMID 28454103)
- [Arsenic Trioxide affects glutathione metabolic process] which results in decreased abundance of Glutathione, in Thymus Gland (PMID 28454103)
- [Arsenic Trioxide affects glutathione metabolic process] which results in decreased abundance of Glutathione, in Bursa of Fabricius (PMID 28454103)
- [Arsenic Trioxide affects glutathione metabolic process] which results in decreased abundance of Glutathione, in Rectum (PMID 31473897)
- [Arsenic Trioxide affects glutathione metabolic process] which results in increased abundance of Glutathione, in Embryo, Nonmammalian, Hepatocytes, Cells, Cultured, Intracellular Space (PMID 35051378)
- Arsenic Trioxide affects the reaction [[Copper Sulfate affects glutathione metabolic process] which affects the abundance of Glutathione], in Rectum (PMID 31473897)
- [[Arsenic Trioxide co-treated with Copper Sulfate] affects glutathione metabolic process] which affects the abundance of Glutathione, in Rectum (PMID 31473897)
- [arsenite affects glutathione metabolic process] which results in decreased abundance of Glutathione, in Embryo, Nonmammalian, Hepatocytes, Cells, Cultured (PMID 31546213)
- [bisphenol A affects glutathione metabolic process] which results in decreased abundance of Glutathione, in Liver (PMID 37454720)
- [bisphenol A affects glutathione metabolic process] which results in decreased abundance of Glutathione, in Hepatocytes, Cell Line, Tumor (PMID 37454720)
- [chromium hexavalent ion affects glutathione metabolic process] which results in decreased abundance of Glutathione, in Liver (PMID 28321998)
- [Copper Sulfate affects glutathione metabolic process] which affects the abundance of Glutathione, in Rectum (PMID 31473897)
- [decamethrin affects glutathione metabolic process] which results in decreased abundance of Glutathione, in Kidney (PMID 35055458)
- [decamethrin affects glutathione metabolic process] which results in decreased abundance of Glutathione, in Liver (PMID 35055458)
- [[Environmental Pollutants results in increased abundance of Polystyrenes] which results in increased glutathione metabolic process] which results in decreased abundance of Glutathione, in Lung (PMID 36205374)
- Glutamic Acid promotes the reaction [[Persistent Organic Pollutants results in increased glutathione metabolic process] which results in decreased abundance of Glutathione], in Cerebellum, Interneurons, Cells, Cultured (PMID 33497742)
- [Glutamic Acid results in increased glutathione metabolic process] which results in decreased abundance of Glutathione, in Cerebellum, Interneurons, Cells, Cultured (PMID 33497742)
- [maduramicin affects glutathione metabolic process] which results in decreased abundance of Glutathione, in Myocytes, Cardiac, Cells, Cultured (PMID 29580986)
- [ochratoxin A affects glutathione metabolic process] which results in decreased abundance of Glutathione, in Bursa of Fabricius (PMID 34717913)
- [ochratoxin A affects glutathione metabolic process] which results in decreased abundance of Glutathione, in Spleen (PMID 34717913)
- [ochratoxin A affects glutathione metabolic process] which results in decreased abundance of Glutathione, in Thymus Gland (PMID 34717913)
- perfluorooctane sulfonic acid promotes the reaction [[Glutamic Acid results in increased glutathione metabolic process] which results in decreased abundance of Glutathione], in Cerebellum, Interneurons, Cells, Cultured (PMID 33497742)
- [perfluorooctane sulfonic acid results in increased glutathione metabolic process] which results in decreased abundance of Glutathione, in Cerebellum, Interneurons, Cells, Cultured (PMID 33497742)
- Persistent Organic Pollutants promotes the reaction [[Glutamic Acid results in increased glutathione metabolic process] which results in decreased abundance of Glutathione], in Cerebellum, Interneurons, Cells, Cultured (PMID 33497742)
- [Persistent Organic Pollutants results in increased glutathione metabolic process] which results in decreased abundance of Glutathione, in Cerebellum, Interneurons, Cells, Cultured (PMID 33497742)
- Quercetin inhibits the reaction [[ochratoxin A affects glutathione metabolic process] which results in decreased abundance of Glutathione], in Bursa of Fabricius (PMID 34717913)
- Quercetin inhibits the reaction [[ochratoxin A affects glutathione metabolic process] which results in decreased abundance of Glutathione], in Spleen (PMID 34717913)
- Quercetin inhibits the reaction [[ochratoxin A affects glutathione metabolic process] which results in decreased abundance of Glutathione], in Thymus Gland (PMID 34717913)
- [Reactive Oxygen Species affects glutathione metabolic process] which results in decreased abundance of Glutathione, in Chick Embryo, Embryonic Germ Cells, Cells, Cultured (PMID 16584897)
- [Selenium deficiency affects glutathione metabolic process] which results in decreased abundance of Glutathione, in Serum (PMID 34116104)
- [[Selenium deficiency co-treated with Aflatoxin B1] affects glutathione metabolic process] which results in decreased abundance of Glutathione, in Liver (PMID 33348051)
- [[Selenium deficiency co-treated with Aflatoxin B1] affects glutathione metabolic process] which results in decreased abundance of Glutathione, in Serum (PMID 34116104)
- Selenium inhibits the reaction [[chromium hexavalent ion affects glutathione metabolic process] which results in decreased abundance of Glutathione], in Liver (PMID 28321998)
- Sirolimus promotes the reaction [[Arsenic Trioxide affects glutathione metabolic process] which results in increased abundance of Glutathione], in Embryo, Nonmammalian, Hepatocytes, Cells, Cultured, Intracellular Space (PMID 35051378)
- [T-2 Toxin affects glutathione metabolic process] which results in decreased abundance of Glutathione, in Growth Plate, Chondrocytes, Cells, Cultured (PMID 21796648)
